CPXR-MONOMER (cpd29184) in ModelSEED biochemistry

MetaCyc CPXR-MONOMER

Formed in:
- H2O + CPLX0-7748 <=> Phosphate + H+ + CPXR-MONOMER (rxn42118)
Consumed in:
- CPXR-MONOMER + PHOSPHO-CPXA <=> CPLX0-7748 + CPXA-MONOMER (rxn27768)